Relations of Homo sapiens PLAAT3 in Comparative Toxicogenomics Database, through Pathway Commons
This database curates links between chemicals and genes. Its gene-to-gene pairs are inferred by rule, often only because both genes are linked to the same chemical, so the cited papers may not show a direct effect.

PLAAT3 has its expression controlled by INS [PMID 28628672]; NOG [PMID 27188386]; TGFB1 [PMID 30165855].
PLAAT3 has its state changed by AQP7 [PMID 11972053, 32406909]; AQP9 [PMID 11972053, 19341753, 32406909]; AS3MT [PMID 28537708, 32406909]; CTSL [PMID 23968587, 32406909]; GSTO1 [PMID 16930657, 32406909]; OGA; PNP [PMID 12928150, 19248796, 32406909]; SLCO1B1 [PMID 16479312, 32406909].
PLAAT3 is affected by (+)-catechin [PMID 24763279]; 17beta-estradiol [PMID 30165855]; 2,3,7,8-tetrachlorodibenzodioxine [PMID 20106945, 21632981, 26238291, 34747641]; 3-isobutyl-1-methyl-7H-xanthine [PMID 28628672]; 5-aza-2'-deoxycytidine [PMID 23300844]; L-ascorbic acid [PMID 17639512]; S-(1,2-dichlorovinyl)-L-cysteine [PMID 35811015]; Selenium [PMID 19244175]; Vitamin E [PMID 19244175]; aristolochic acid A [PMID 33212167]; arsenite(3-) [PMID 32406909]; belinostat [PMID 27188386]; benzo[a]pyrene [PMID 22316170, 27901495, 32234424]; bisphenol F [PMID 28628672]; cadmium atom [PMID 31738976]; cadmium dichloride [PMID 18974090, 26472689]; cisplatin [PMID 23300844, 27392435]; copper(II) sulfate [PMID 19549813]; cyclosporin A [PMID 20106945, 25562108]; dexamethasone [PMID 25047013, 28628672]; dicrotophos [PMID 28302478]; diethylstilbestrol [PMID 36621641]; diuron [PMID 21551480, 25152437, 35967413]; dorsomorphin [PMID 27188386]; entinostat [PMID 26272509, 27188386].
PLAAT3 is affected by enzyme inhibitor [PMID 23301498]; indometacin [PMID 28628672]; ketoconazole [PMID 36621641]; lead(0) [PMID 28903495]; nickel atom [PMID 25583101]; nickel sulfate [PMID 16780908, 22714537]; paracetamol [PMID 29067470]; quercetin [PMID 17639512, 21632981]; rotenone [PMID 29955902]; sodium arsenate [PMID 12727804]; sodium arsenite [PMID 12727804, 22714537, 29319823, 34032870]; temozolomide [PMID 31758290]; triclosan [PMID 30510588]; tunicamycin [PMID 22378314]; valproic acid [PMID 19101580, 23179753, 24535564, 26272509, 27188386, 28001369 and 1 more].
PLAAT3 is in a complex with G3BP1.